Curated chemical-gene interactions, Comparative Toxicogenomics Database
Organism: Rattus norvegicus

Effects on cell and tissue processes:
- the compound results in decreased P-type calcium transporter activity, in Leukocytes, Membranes (PMID 9826030)
- the compound results in increased P-type calcium transporter activity, in Synaptosomes (PMID 9826030)

Compound: ilmofosine (MeSH C043297)
